Organism: Halobacterium salinarum (strain ATCC 29341 / DSM 671 / R1)

Sub-pathway: pyruvate from D-glyceraldehyde 3-phosphate
Step 1 of 5: Glyceraldehyde-3-phosphate dehydrogenase, gene gap (OE_1154F), UniProt B0R2M2, EC 1.2.1.59
  D-glyceraldehyde 3-phosphate + phosphate + NADP(+) = (2R)-3-phospho-glyceroyl phosphate + NADPH + H(+) [RHEA:10296]
  D-glyceraldehyde 3-phosphate + phosphate + NAD(+) = (2R)-3-phospho-glyceroyl phosphate + NADH + H(+) [RHEA:10300]
  Location: Cytoplasm
  Evidence for the pathway: by sequence model
Step 2 of 5: Phosphoglycerate kinase, gene pgk (OE_2745R), UniProt B0R548, EC 2.7.2.3
  (2R)-3-phosphoglycerate + ATP = (2R)-3-phospho-glyceroyl phosphate + ADP [RHEA:14801]
  Location: Cytoplasm
  Evidence for the pathway: by sequence model
Step 4 of 5: Enolase, gene eno (OE_2640F), UniProt B0R4Y8, EC 4.2.1.11
  (2R)-2-phosphoglycerate = phosphoenolpyruvate + H2O [RHEA:10164]
  Cofactors: Mg(2+)
  Location: Cytoplasm. Secreted. Cell surface
  Function: Catalyzes the reversible conversion of 2-phosphoglycerate (2-PG) into phosphoenolpyruvate (PEP). It is essential for the degradation of carbohydrates via glycolysis.
  Evidence for the pathway: by sequence model

Pathway: glycolysis (carbohydrate degradation) in Halobacterium salinarum (strain ATCC 29341 / DSM 671 / R1).
